Possible Homo sapiens genes, matched automatically to the figure's text: EGFR, GRB2, RASA1, FOS
Possible Mus musculus genes, matched automatically to the figure's text: Egfr, ras, Grb2, Rasa1, Fos

Caption: RAS-RAF pathway in relation to miR-31 and RASA1. When a growth factor ligand binds to epidermal growth factor receptor (EGFR), phosphorylation of the protein tyrosine kinase results in the recruitment of Grb2 adaptor protein and son of sevenless (SOS). This phosphorylation activates the RAS protein, which consequently bind to Raf kinase. Phosphorylated RAF in turn phosphorylates and activates subsequent downstream proteins MEK1/2 and ERK1/2, which result in nuclear transcription of genes responsible for cell proliferation. miR-31 directly inhibits RAS p21 GTPase Activating protein (RASA1) which affects the GTPase activity of RAS.
Paper: KRAS-associated microRNAs in colorectal cancer. Hamizah Ibrahim, et al. Oncol Rev. 2020 Jul 6;14(2):454. PMC7365993, F2
Pathway figure: RAS-RAF pathway in relation to miR-31 and RASA1
